Pathway: phospholipid metabolism
Organism: Actinobacillus pleuropneumoniae serotype 5b (strain L20)

Class: Lipid metabolism

Member: Phosphate acyltransferase, gene plsX (APL_1385), UniProt A3N233, EC 2.3.1.274
  a fatty acyl-[ACP] + phosphate = an acyl phosphate + holo-[ACP] [RHEA:42292]
  Location: Cytoplasm
  Function: Catalyzes the reversible formation of acyl-phosphate (acyl-PO(4)) from acyl-[acyl-carrier-protein] (acyl-ACP). This enzyme utilizes acyl-ACP as fatty acyl donor, but not acyl-CoA.
  Evidence for the pathway: by sequence model
Member: Glycerol-3-phosphate acyltransferase, gene plsY (APL_1341), UniProt A3N1Y9, EC 2.3.1.275
  an acyl phosphate + sn-glycerol 3-phosphate = a 1-acyl-sn-glycero-3-phosphate + phosphate [RHEA:34075]
  Location: Cell inner membrane; Multi-pass membrane protein
  Evidence for the pathway: by sequence model
